Purine-cytosine permease FCY22 (FCY22, YER060W-A, UniProt Q12119); also called PCP FCY22, Cytosine/purine transport protein FCY22, Fluorocytosine resistance protein 22

Organism: Saccharomyces cerevisiae S288C
Location: Membrane; Multi-pass membrane protein (Probable)
General function: Involved in nucleobase transmembrane transporter activity
Specific function: Probable purine-cytosine permease

Metabolites
Cytosine; Guanine; hydron; Adenine

Gene Ontology
Component: cell part; membrane
Function: transporter activity; transmembrane transporter activity; substrate-specific transmembrane transporter activity; nucleobase, nucleoside, nucleotide and nucleic acid transmembrane transporter activity; nucleobase transmembrane transporter activity
Process: transmembrane transport; establishment of localization; transport; nucleobase, nucleoside, nucleotide and nucleic acid transport

References
PMID 9169868